Organism: Saccharomyces cerevisiae S288C
Source: Gene Ontology annotations (SGD)

Repressed targets (1):
- SIN3 (S000005364), transcriptional regulator SIN3: target of transcription corepressor activity, physical interaction, PMID 11454208

Regulon: OPI1 regulon
Regulator gene: S000001012, transcriptional regulator OPI1
